MNXR148215: RS-CH2-CH(NH3+)COO- thiol-lyase (deaminating)

Reaction: Thiol-containing reductant + pyruvate + NH4(+) = RS-CH2-CH(NH3+)COO- + H2O
Not balanced or not checked.
Compounds:
- Thiol-containing reductant (MNXM161585; chebi:80696), H4S*, charge 0, SMILES [H]S[*]([H])([H])[H]
- pyruvate (MNXM23; chebi:15361), C3H3O3, charge -1, SMILES CC(=O)C(=O)[O-]
- NH4(+) (MNXM729302; chebi:28938), H4N, charge 1, SMILES [H][N+]([H])([H])[H]
- RS-CH2-CH(NH3+)COO- (MNXM726955; metacycM:CPD-42), C4H6O2S*, charge -1, SMILES [*]SCC(C)C(=O)[O-]
- H2O (WATER; mnx:WATER), H2O, charge 0, SMILES [H]O[H]
EC numbers: 4.4.1.13 (cysteine-S-conjugate beta-lyase)

The same reaction in each source database:
- ModelSEED rxn06404 (RS-CH2-CH(NH3+)COO- thiol-lyase (deaminating); R03528): H2O + H+ + S-Aryl-L-cysteine = NH3 + Pyruvate + RSH
